meiotic recombination protein REC8, animal type
KEGG ortholog K13054
Symbol: REC8L

[Pathways]
- Oocyte meiosis (map04114)

[Functional classification]
- KEGG Orthology (KO) > Brite Hierarchies > Protein families: genetic information processing > Chromosome and associated proteins
- Chromosome and associated proteins > Eukaryotic type > Meiosis-specific proteins > Cohesin complex and associated proteins

[Genes in model organisms]
- Homo sapiens (human): REC8
- Mus musculus (house mouse): Rec8
- Rattus norvegicus (rat): Rec8
- Danio rerio (zebrafish): LOC141377738, rec8b

[References]
- Revenkova E and Jessberger R. Shaping meiotic prophase chromosomes: cohesins and synaptonemal complex proteins. Chromosoma 115:235-40 (2006) doi:10.1007/s00412-006-0060-x
- Xu H et al. Absence of mouse REC8 cohesin promotes synapsis of sister chromatids in meiosis. Dev Cell 8:949-61 (2005) doi:10.1016/j.devcel.2005.03.018
